enabled by FPR1 Scer
GO-CAM causal activity model. Organism: Saccharomyces cerevisiae S288C.
Gene products: FAP1, FPR1, SMU2

Activities:
1. protein binding, enabled by FPR1 [PMID 36113412]
   input: FAP1 [PMID 36113412]; SMU2 [PMID 36113412]
   occurs in: cytoplasm [PMID 36113412]
   part of: nonfunctional rRNA decay [PMID 36113412]